# CCDC38
Organism: Homo sapiens
Identifier: Q502W7
Protein name: Coiled-coil domain-containing protein 38

Regulation collected from pathway and interaction resources:
- E2F4 (Transcription factor E2F4) regulates transcription of CCDC38 [HTRIdb; PMID 17531812]
- MYC (Myc proto-oncogene protein) regulates transcription of CCDC38 [HTRIdb; PMID 18414489]

Intercellular roles and location: intracellular